Organism: Yersinia enterocolitica serotype O:8 / biotype 1B (strain NCTC 13174 / 8081)

Sub-pathway: heme O from protoheme
Step 1 of 1: Protoheme IX farnesyltransferase, gene cyoE (YE3145), UniProt A1JNP6, EC 2.5.1.141
  heme b + (2E,6E)-farnesyl diphosphate + H2O = Fe(II)-heme o + diphosphate [RHEA:28070]
  Location: Cell inner membrane; Multi-pass membrane protein
  Function: Converts heme B (protoheme IX) to heme O by substitution of the vinyl group on carbon 2 of heme B porphyrin ring with a hydroxyethyl farnesyl side group.
  Evidence for the pathway: by sequence model

Pathway: heme O biosynthesis (porphyrin-containing compound metabolism) in Yersinia enterocolitica serotype O:8 / biotype 1B (strain NCTC 13174 / 8081).
